# Adenosine monophosphate
Organism: Mus musculus

Receptors in cell-cell communication lists:
- Adora1 (Adenosine receptor A1): listed by MEBOCOST; metabolite receptor; PMID 32417395
- Trpm4 (Transient receptor potential cation channel subfamily M member 4): listed by MEBOCOST; metabolite receptor; channel